Organism: Mus musculus
Source: UbiBrowser, known E3 ligase substrates

Substrates (2):
- Nmnat2 (nicotinamide nucleotide adenylyltransferase 2): PMID 29997255
- Tsc2 (TSC complex subunit 2): PMID 32965772

E3 family: RING
E3 ubiquitin ligase: Mycbp2 (MYC binding protein 2, E3 ubiquitin protein ligase)
